Piezo1 channel promotes the tumorigenesis of prostate through the Akt/mTOR pathway (adapted from 111)
Piezo channels in the urinary system. Xu Li, et al. Exp Mol Med. 2022 Jun;54(6):697-710. PMC9256749, F4

The overexpression of Piezo1 might cause an intracellular Ca2+ increase, which directly or indirectly accelerates the phosphorylation of the AKT and mTOR. Phosphorylation of upstream targets might upregulate the expression of Cyclin D1 and CDK4 and promote the assembly of the Cyclin D1/CDK4 complex, contributing to the tumorigenesis of the prostate by promoting the cell cycle, as well as cell proliferation and growth.

Automatic matches of the figure's words to Homo sapiens gene names (unchecked): PIEZO1, CCND1, CDK4, MTOR
